Pathway figure: Working model of how Cas regulates osteoclastogenesis
Paper: Casticin suppresses RANKL-induced osteoclastogenesis and prevents ovariectomy-induced bone loss by regulating the AKT/ERK and NF-κB signaling pathways. Fan Yang, et al. Int J Mol Med. 2023 May;51(5). PMC10198048, F7
Text mining of the figure suggests these Homo sapiens genes: TRAF6, NFATC1, CTSK, MMP9, DCSTAMP

Caption: Working model of how Cas regulates osteoclastogenesis. Cas negatively regulates osteoclast differentiation through the receptor activator of nuclear factor κB ligand-induced AKT/ERK/NF-κB pathway to control osteoclastogenesis-related transcriptional processes and genes expression. Cas, casticin; RANKL, receptor activator of nuclear factor κB ligand; NFATc1, nuclear factor of activated T cells, cytoplasmic 1; Ctsk, cathepsin K; Atp6v0d2, ATPase H+ transporting V0 subunit D2; Mmp9, matrix metalloproteinase 9; Dcstamp, dendrocyte expressed seven transmembrane protein.
